# DVL1-PI4K2A complex

Organism: Homo sapiens
Source: CORUM
Cell line: HEK293T cells
Purification: coimmunoprecipitation; pull down
Reference: PMID 19561074

Dvl directly interacts with and activates PI4KII alpha by increasing its V(max) for ATP and PtdIns.

Subunits (2):
- DVL1 (dishevelled segment polarity protein 1): Segment polarity protein dishevelled homolog DVL-1
- PI4K2A (phosphatidylinositol 4-kinase type 2 alpha): Phosphatidylinositol 4-kinase type 2-alpha

Synonyms: Dsh-PI4K2A complex
Functions: phosphatidylinositol kinase activity
